Candidate Homo sapiens genes, from OCR of the figure and alias matching: DNMT1, BMP2, OLMALINC, H19, CCR7, PCSK9, MIR3609

Caption: Epigenetic pathways modulated by statins and their functional implications. Statins modulate gene expression through four epigenetic mechanisms: (i) DNA methylation, (ii) histone modifications, (iii) microRNA regulation, and (iv) long non-coding RNA (lncRNA) regulation. (i) By inhibiting the mevalonate–RAS signaling pathway, statins downregulate DNA methyltransferase 1 (DNMT1), resulting in hypomethylation of promoter regions in tumor suppressor genes such as p21 and BMP2. Concurrently, they upregulate SIRT1, which enhances the recruitment of DNMT3B, leading to hypermethylation and transcriptional silencing of pro-inflammatory genes such as TNF-α. These DNA methylation changes are represented in the figure as gray spheres labeled “Me.” (ii) Statins inhibit the activity of histone deacetylases (HDACs), increasing the intracellular availability of acetyl-CoA, a key substrate for histone acetyltransferases (HATs). HATs catalyze the addition of acetyl groups to histone tails, shown in the figure as purple spheres labeled “Ac,” resulting in chromatin relaxation and enhanced accessibility for transcription factors. This mechanism promotes the expression of genes such as PCSK9 and CCR7, involved in cholesterol metabolism and immune cell trafficking, respectively. (iii) Statins modulate the expression of specific microRNAs, which regulate diverse cellular processes such as tumor suppression, lipid metabolism, apoptosis, and angiogenesis. (iv) Statins also influence the expression of long non-coding RNAs such as LASER, MANTIS, and H19, which play key roles in lipid homeostasis, vascular function, and cardiometabolic protection. These interconnected epigenetic pathways underline the multifaceted therapeutic potential of statins across oncology and cardiovascular health
Paper: Statins and their impact on epigenetic regulation: insights into disease. Rafael Tamayo-Trujillo, et al. Front Pharmacol. 2025;16(NA). PMC12312611, F1
Pathway figure: Epigenetic pathways modulated by statins and their functional implications
